Mutation-caused aberrant PFN1 to actin polymerization
KEGG network element N01162, Homo sapiens
Type: Variant

## Definition
Actin(monomeric) // PFN1* // Actin(filamentous)

## Steps
(1) Actin(monomeric) (ACTB, ACTG1) has lost its interaction with PFN1*.
(2) PFN1* has lost its interaction with Actin(filamentous) (ACTB, ACTG1).

## Variants
5216v1 (PFN1*)  PFN1 mutation

## Genes
ACTB; actin beta (GeneID 60)
ACTG1; actin gamma 1 (GeneID 71)
PFN1; profilin 1 (GeneID 5216)

## Network maps
Amyotrophic lateral sclerosis (nt06464)

## Pathways
Amyotrophic lateral sclerosis (hsa05014)

## Diseases
Amyotrophic lateral sclerosis (ALS) (H00058)

## References
Wu CH et al. Mutations in the profilin 1 gene cause familial amyotrophic lateral sclerosis. Nature 488:499-503 (2012) doi:10.1038/nature11280
Brown RH and Al-Chalabi A. Amyotrophic Lateral Sclerosis. N Engl J Med 377:162-172 (2017) doi:10.1056/NEJMra1603471
Yang C et al. Mutant PFN1 causes ALS phenotypes and progressive motor neuron degeneration in mice by a gain of toxicity. Proc Natl Acad Sci U S A 113:E6209-E6218 (2016) doi:10.1073/pnas.1605964113
